An enzyme class
Reactions measured:
- NAD+ + Quinate <-> NADH + H+ + 3-Dehydroquinate
- NADP+ + Shikimate <-> H+ + NADPH + 3-Dehydroshikimate
- NADP+ + Quinate <-> H+ + NADPH + 3-Dehydroquinate
- NAD+ + Shikimate <-> NADH + H+ + 3-Dehydroshikimate

EC 1.1.1.282, quinate/shikimate dehydrogenase (SABIO-RK enzyme)
Other names: L-quinate:NAD(P)+ 3-oxidoreductase; YdiB
Class: Oxidoreductases > Acting on the CH-OH group of donors > With NAD(+) or NADP(+) as acceptor